Pcsk9 (MGI:MGI:2140260)
Organism: Mus musculus
Type: Gene Ontology causal activity model

Annotated activities:
- Pcsk9 acts causally upstream of or within phospholipid metabolic process [direct assay: PMID 17242417]
- Pcsk9 acts causally upstream of or within triglyceride metabolic process (occurs in liver) [direct assay: PMID 17242417]
- Pcsk9 acts causally upstream of or within low-density lipoprotein receptor particle metabolic process (occurs in liver) [direct assay: PMID 17242417]
- Pcsk9 acts causally upstream of or within regulation of low-density lipoprotein particle receptor catabolic process [mutant phenotype: PMID 15741654]
- Pcsk9 acts causally upstream of or within cholesterol metabolic process [direct assay: PMID 17242417]
- Pcsk9 acts causally upstream of or within lipoprotein metabolic process [direct assay: PMID 17242417]
Other statements:
- Pcsk9 (located in COPII-coated ER to Golgi transport vesicle) [direct assay: PMID 23580231]
- Pcsk9 (located in endoplasmic reticulum) [direct assay: PMID 23580231]
- Pcsk9 (located in extracellular region) [direct assay: PMID 12552133]